Relations of Homo sapiens IRS2 in Comparative Toxicogenomics Database, through Pathway Commons
This database curates links between chemicals and genes. Its gene-to-gene pairs are inferred by rule, often only because both genes are linked to the same chemical, so the cited papers may not show a direct effect.

IRS2 changes the state of INSR; IRS1.
IRS2 has its expression controlled by IAPP [PMID 16204373]; INS [PMID 26364587]; NOG [PMID 27188386]; PIK3CA [PMID 20453058].
IRS2 has its state changed by OGA.
IRS2 is affected by (+)-catechin [PMID 24262486]; (-)-epigallocatechin 3-gallate [PMID 22079256]; 17beta-estradiol [PMID 15949379, 17404688, 19167446, 22217510]; 17beta-hydroxy-5alpha-androstan-3-one [PMID 29581250]; 2,2',4,4'-Tetrabromodiphenyl ether [PMID 31675489]; 2-methylcholine [PMID 21179406]; 3,3',5,5'-tetrabromobisphenol A [PMID 31675489]; 5-aza-2'-deoxycytidine [PMID 16367923]; Arsenic [PMID 33736254]; Copper [PMID 20971185]; Delta(9)-tetrahydrocannabinol [PMID 32103029]; Enterolactone [PMID 19167446]; FR900359 [PMID 37730182]; Glucose [PMID 10430617, 24262486]; LY294002 [PMID 16204373]; Lactic Acid [PMID 30851411]; N-methyl-4-phenylpyridinium [PMID 26364587]; Resveratrol [PMID 25667456, 25808216]; Rosiglitazone [PMID 16204373]; Silver [PMID 26551752]; Zinc deficiency [PMID 19913001]; acrylamide [PMID 32763439]; aflatoxin B1 [PMID 27153756]; all-trans-retinoic acid [PMID 16249480, 23724009]; aristolochic acid A [PMID 33212167].
IRS2 is affected by avobenzone [PMID 31016361]; benzo[a]pyrene [PMID 22316170, 27901495]; bisphenol A [PMID 22101236, 25181051, 26779933, 29718440, 29721103, 31601247 and 4 more]; boron nitride [PMID 30644070]; butanal [PMID 26079696]; cadmium atom [PMID 35301059]; cisplatin [PMID 27392435]; copper(II) chloride [PMID 17211630]; coumarin [PMID 35688186]; coumestrol [PMID 19167446]; crocidolite asbestos [PMID 18687144]; cyclosporin A [PMID 20106945, 27989131]; decabromodiphenyl ether [PMID 31675489]; diazinon [PMID 22964155]; dinophysistoxin 1 [PMID 28939011]; dorsomorphin [PMID 27188386]; doxorubicin [PMID 25529476]; enzyme inhibitor [PMID 23301498]; ethyl methanesulfonate [PMID 23649840]; formaldehyde [PMID 23649840]; fulvestrant [PMID 31601247]; genistein [PMID 19371625, 22228119]; hexadecanoic acid [PMID 33736254]; iron dichloride [PMID 35984750]; medroxyprogesterone acetate [PMID 20843944].
IRS2 is affected by metformin [PMID 36764371]; methyl methanesulfonate [PMID 23649840]; methylarsonous acid [PMID 24625837]; methylisothiazolinone [PMID 31629900]; methylmercury chloride [PMID 28001369]; nickel atom [PMID 24768652, 25583101]; norethisterone acetate [PMID 22217510]; ozone [PMID 35430440]; paracetamol [PMID 21420995, 29067470, 33387578]; perfluorononanoic acid [PMID 32588087]; piroxicam [PMID 21858171]; potassium chromate [PMID 22079256]; progesterone [PMID 15949379, 17404688, 20864642, 21795739]; silicon dioxide [PMID 25351596, 25895662]; sodium arsenite [PMID 22285432, 37956786]; sunitinib [PMID 31533062]; testosterone [PMID 21632903]; trichostatin A [PMID 24935251, 26272509, 27188386]; troglitazone [PMID 19140230]; tunicamycin [PMID 29453283]; urethane [PMID 28818685]; valproic acid [PMID 26272509, 28001369, 29154799]; vanillic acid [PMID 36764371].